Organism: Pediococcus pentosaceus ATCC 25745
Source: RegPrecise 3
Regulator type: Transcription factor
Regulation mode: repressor
Size: 4 genes in 2 operons
Method: comparative genomics reconstruction; positions are relative to the first gene's start codon

Regulated operons:
- cueO-ycnB. Site: TTAGATTAATTCTAA at -73 (score 5.3). Genes: cueO (PEPE_0502): Predicted copper oxidase; ycnB (PEPE_0503): Predicted permease.
- pcl2-pcl1. Site: TTAAAATGATTCTAA at -37 (score 5.7). Genes: pcl2 (PEPE_0043): Predicted membrane protein; pcl1 (PEPE_0044): Predicted membrane protein.

Regulon: PerR regulon
Biological process: Manganese homeostasis; Oxidative stress response; Iron homeostasis
Effector: Iron ion, (Fe2+); Manganese ion, (Mn2+); Hydrogen peroxide
Regulator family: FUR
Regulator locus tag: PEPE_0338
Regulog: PerR - Lactobacillaceae
